cell-traversal protein for ookinetes and sporozoites
KEGG ortholog K13835
Symbol: CELTOS

## Pathways
  Malaria (map05144)

## References
  Kariu T et al. CelTOS, a novel malarial protein that mediates transmission to mosquito and vertebrate hosts. Mol Microbiol 59:1369-79 (2006) PMID:16468982
